L-arabinose degradation via L-ribulose in Anoxybacillus flavithermus (strain DSM 21510 / WK1)

Class: Carbohydrate degradation

Sub-pathway: D-xylulose 5-phosphate from L-arabinose (bacterial route)
Step 1 of 3: L-arabinose isomerase, gene araA (Aflv_0531), UniProt B7GGW0, EC 5.3.1.4
  beta-L-arabinopyranose = L-ribulose [RHEA:14821]
  Cofactors: Mn(2+)
  Evidence for the pathway: by sequence model
Step 2 of 3: Ribulokinase, gene araB (Aflv_0530), UniProt B7GGV9, EC 2.7.1.16
  D-ribulose + ATP = D-ribulose 5-phosphate + ADP + H(+) [RHEA:17601]
  L-ribulose + ATP = L-ribulose 5-phosphate + ADP + H(+) [RHEA:22072]
  Evidence for the pathway: by sequence model
